Relations of Homo sapiens ferrocytochrome b5 in Recon X, through Pathway Commons
These relations were computed from reaction records, so a cited paper may support only one of the underlying steps.

ferrocytochrome b5 is produced from ferricytochrome b5 [PMID 2500149, 6841358, 7294831, 8143727, 15907797, 17530838 and 1 more]; palmitoleoyl-CoA(4-) [PMID 15907797, 17530838, 18286258].
ferrocytochrome b5 is used to produce ferricytochrome b5 [PMID 2500149, 6841358, 7294831, 7909540, 8143727, 10229681 and 4 more]; palmitoleoyl-CoA(4-) [PMID 15907797, 17530838, 18286258].
ferrocytochrome b5 reacts with palmitoyl-CoA(4-) [PMID 15907797, 17530838, 18286258]; stearoyl-CoA(4-) [PMID 7909540, 10229681, 15610069, 15907797, 17530838, 18286258].